Organism: Acinetobacter baumannii (strain AB307-0294)

Member: Nucleoside diphosphate kinase, gene ndk (ABBFA_003037), UniProt B7H073, EC 2.7.4.6
  dZDP + ATP = dZTP + ADP [RHEA:67644]
  a 2'-deoxyribonucleoside 5'-diphosphate + ATP = a 2'-deoxyribonucleoside 5'-triphosphate + ADP [RHEA:44640]
  a ribonucleoside 5'-diphosphate + ATP = a ribonucleoside 5'-triphosphate + ADP [RHEA:18113]
  Cofactors: Mg(2+)
  Location: Cytoplasm
  Function: Major role in the synthesis of nucleoside triphosphates other than ATP. The ATP gamma phosphate is transferred to the NDP beta phosphate via a ping-pong mechanism, using a phosphorylated active-site intermediate.
  Function: (Microbial infection) Catalyzes the phosphorylation of dZDP to dZTP, when the bacterium is infected by a phage that produces the substrate for the synthesis of dZTP (2- amino-2'-deoxyadenosine 5'-triphosphate), which is then used by the phage as a DNA polymerase substrate.
  Evidence for the pathway: by similarity

Pathway: Purine metabolism in Acinetobacter baumannii (strain AB307-0294).
